Pathway figure: Exon 3 mutations of CTNNB1 drive tumorigenesis: a review
Paper: Exon 3 mutations of CTNNB1 drive tumorigenesis: a review. Chao Gao, et al. Oncotarget. 2018 Jan 12;9(4):5492-5508. PMC5797067, F1
Text mining of the figure suggests these Homo sapiens genes: GSK3B, AXIN1, AXIN2, APC, CAT, TEF
Text mining of the figure suggests these Mus musculus genes: Axin1, Axin2, Apc, Cat, Tef

Caption: This pathway has two states dependent upon the presence or absence of Wnt ligands. When Wnt ligands are absent, β-catenin is phosphorylated by the destruction complex and degraded. When Wnt ligands are present, β-catenin is not degraded and translocates to the nucleus and functions as a transcription factor.
